lead chloride
Homo sapiens, Comparative Toxicogenomics Database, MeSH C029891

Lead chloride results in decreased expression of protein:
- ACTB, BCL2, CALD1, CCT2, CCT5, EEF1D, HSPA5, HSPA9, HSPD1, LYZ, PDIA3, PLIN3, VCP, VIM (PMID 24419708)
- GCLC, GSTM1, NFE2L2 (PMID 30359721)
- IFNG, IL1B, TNF (PMID 15843504)
- NOS1, NOS2, NOS3 (PMID 25410796)
- ESR1 (PMID 12746304)
- IL2 (PMID 15183152)

Lead chloride results in increased expression of mRNA:
- AKR1B10, AKR1C1, AKR1C2, GCLC, RGCC, RNASE4, TKT, TSPAN7 (PMID 18654764)
- GCLM, GSR, HMOX1, NCF2, NQO1, SPP1 (PMID 38447685)
- PGR (PMID 12746304)

Lead chloride results in increased expression of protein:
- ANXA1, DDAH2, EEF1B2, ENO1, HSPB1, MYL6, S100A11, TUBB, TUBB4B (PMID 24419708)
- NOX4 (PMID 30359721)
- PGR (PMID 12746304)

Lead chloride results in decreased expression of mRNA:
- NOS1, NOS2, NOS3 (PMID 25410796)
- ESR1 (PMID 12746304)

Lead chloride results in increased cleavage of protein:
- CASP3, CASP9 (PMID 24419708)

Lead chloride results in increased secretion of protein:
- CCL5, CXCL8 (PMID 16099135)

Lead chloride results in increased activity of protein:
- ESR1 (PMID 12746304)
- SLC22A8 (PMID 28629854)

Lead chloride results in increased expression of protein modified form:
- MAPK8, MAPK9 (PMID 24419708)

Lead chloride results in increased phosphorylation of protein:
- EIF2S1 (PMID 25410796)

Lead chloride results in decreased activity of protein:
- HMBS (PMID 10416826)

Interactions in context:
- [cadmium sulfate co-treated with cobaltous chloride co-treated with lead chloride] results in increased expression of ACSL4 mRNA (PMID 18654764)
- [cadmium sulfate co-treated with cobaltous chloride co-treated with lead chloride] results in increased expression of ADK mRNA (PMID 18654764)
- [cadmium sulfate co-treated with cobaltous chloride co-treated with lead chloride] results in increased expression of AKR1B10 mRNA (PMID 18654764)
- [cadmium sulfate co-treated with cobaltous chloride co-treated with lead chloride] results in increased expression of AKR1C1 mRNA (PMID 18654764)
- [cadmium sulfate co-treated with cobaltous chloride co-treated with lead chloride] results in increased expression of AKR1C2 mRNA (PMID 18654764)
- [cadmium sulfate co-treated with cobaltous chloride co-treated with lead chloride] affects the expression of ATF4 mRNA (PMID 18654764)
- [cadmium sulfate co-treated with cobaltous chloride co-treated with lead chloride] results in increased expression of BHLHE40 mRNA (PMID 18654764)
- lead chloride promotes the reaction [lipopolysaccharide, E coli O55-B5 results in increased secretion of CCL3 protein] (PMID 36416909)
- [cadmium sulfate co-treated with cobaltous chloride co-treated with lead chloride] results in decreased expression of CCNA1 mRNA (PMID 18654764)
- [cadmium sulfate co-treated with cobaltous chloride co-treated with lead chloride] affects the expression of CREB1 mRNA (PMID 18654764)
- lead chloride promotes the reaction [lipopolysaccharide, E coli O55-B5 results in increased secretion of CXCL8 protein] (PMID 36416909)
- [cadmium sulfate co-treated with cobaltous chloride co-treated with lead chloride] results in increased expression of EEA1 mRNA (PMID 18654764)
- [cadmium sulfate co-treated with cobaltous chloride co-treated with lead chloride] affects the expression of ELK1 mRNA (PMID 18654764)
- [cadmium sulfate co-treated with cobaltous chloride co-treated with lead chloride] results in increased expression of ERG28 mRNA (PMID 18654764)
- ESR1 protein affects the susceptibility to lead chloride (PMID 12746304)
- Estradiol promotes the reaction [lead chloride results in decreased expression of ESR1 mRNA] (PMID 12746304)
- Estradiol promotes the reaction [lead chloride results in decreased expression of ESR1 protein] (PMID 12746304)
- lead chloride inhibits the reaction [Estradiol binds to ESR1 protein] (PMID 12746304)
- lead chloride promotes the reaction [Estradiol results in decreased expression of ESR1 protein] (PMID 12746304)
- [cadmium sulfate co-treated with cobaltous chloride co-treated with lead chloride] results in increased expression of EXOC5 mRNA (PMID 18654764)
- [cadmium sulfate co-treated with cobaltous chloride co-treated with lead chloride] results in increased expression of F2R mRNA (PMID 18654764)
- [cadmium sulfate co-treated with cobaltous chloride co-treated with lead chloride] results in decreased expression of GAS1 mRNA (PMID 18654764)
- [cadmium sulfate co-treated with cobaltous chloride co-treated with lead chloride] results in increased expression of GCLC mRNA (PMID 18654764)
- [cadmium sulfate co-treated with cobaltous chloride co-treated with lead chloride] results in increased expression of GM2A mRNA (PMID 18654764)
- [cadmium sulfate co-treated with cobaltous chloride co-treated with lead chloride] results in increased expression of GNA13 mRNA (PMID 18654764)
- [cadmium sulfate co-treated with cobaltous chloride co-treated with lead chloride] results in increased expression of GPNMB mRNA (PMID 18654764)
- [cadmium sulfate co-treated with cobaltous chloride co-treated with lead chloride] results in increased expression of GPX2 mRNA (PMID 18654764)
- [cadmium sulfate co-treated with cobaltous chloride co-treated with lead chloride] results in increased expression of HEG1 mRNA (PMID 18654764)
- [cadmium sulfate co-treated with cobaltous chloride co-treated with lead chloride] affects the expression of HIC1 mRNA (PMID 18654764)
- [cadmium sulfate co-treated with cobaltous chloride co-treated with lead chloride] results in increased expression of HMGCR mRNA (PMID 18654764)
- [cadmium sulfate co-treated with cobaltous chloride co-treated with lead chloride] results in increased expression of HMGCS1 mRNA (PMID 18654764)
- [cadmium sulfate co-treated with cobaltous chloride co-treated with lead chloride] results in decreased expression of HNRNPD mRNA (PMID 18654764)
- lead chloride inhibits the reaction [lipopolysaccharide, E coli O55-B5 results in increased secretion of IL12B protein] (PMID 36416909)
- [cadmium sulfate co-treated with cobaltous chloride co-treated with lead chloride] results in decreased expression of IL13RA2 mRNA (PMID 18654764)
- [cadmium sulfate co-treated with cobaltous chloride co-treated with lead chloride] results in increased expression of INSIG1 mRNA (PMID 18654764)
- [cadmium sulfate co-treated with cobaltous chloride co-treated with lead chloride] results in increased expression of KCNS3 mRNA (PMID 18654764)
- [cadmium sulfate co-treated with cobaltous chloride co-treated with lead chloride] results in increased expression of KLHL24 mRNA (PMID 18654764)
- [cadmium sulfate co-treated with cobaltous chloride co-treated with lead chloride] results in increased expression of KLHL7 mRNA (PMID 18654764)
- [cadmium sulfate co-treated with cobaltous chloride co-treated with lead chloride] results in decreased expression of LAMP3 mRNA (PMID 18654764)
- [cadmium sulfate co-treated with cobaltous chloride co-treated with lead chloride] results in increased expression of MALAT1 mRNA (PMID 18654764)
- [cadmium sulfate co-treated with cobaltous chloride co-treated with lead chloride] results in increased expression of PDE7A mRNA (PMID 18654764)
- Estradiol promotes the reaction [lead chloride results in increased expression of PGR mRNA] (PMID 12746304)
- Estradiol promotes the reaction [lead chloride results in increased expression of PGR protein] (PMID 12746304)
- Fulvestrant inhibits the reaction [lead chloride results in increased expression of PGR mRNA] (PMID 12746304)
- Fulvestrant inhibits the reaction [lead chloride results in increased expression of PGR protein] (PMID 12746304)
- lead chloride promotes the reaction [Estradiol results in increased expression of PGR mRNA] (PMID 12746304)
- lead chloride promotes the reaction [Estradiol results in increased expression of PGR protein] (PMID 12746304)
- [cadmium sulfate co-treated with cobaltous chloride co-treated with lead chloride] results in increased expression of PLA2G4A mRNA (PMID 18654764)
- [cadmium sulfate co-treated with cobaltous chloride co-treated with lead chloride] affects the expression of POU2F1 mRNA (PMID 18654764)
- [cadmium sulfate co-treated with cobaltous chloride co-treated with lead chloride] results in increased expression of PTGR1 mRNA (PMID 18654764)
- [cadmium sulfate co-treated with cobaltous chloride co-treated with lead chloride] results in increased expression of RGCC mRNA (PMID 18654764)
- [cadmium sulfate co-treated with cobaltous chloride co-treated with lead chloride] results in increased expression of RNASE4 mRNA (PMID 18654764)
- [cadmium sulfate co-treated with cobaltous chloride co-treated with lead chloride] results in increased expression of RUSC1-AS1 mRNA (PMID 18654764)
- [cadmium sulfate co-treated with cobaltous chloride co-treated with lead chloride] results in increased expression of SCAMP1 mRNA (PMID 18654764)
- lead chloride promotes the reaction [SLC22A8 protein results in increased import of 6-carboxyfluorescein] (PMID 28629854)
- [cadmium sulfate co-treated with cobaltous chloride co-treated with lead chloride] results in increased expression of SLC6A6 mRNA (PMID 18654764)
- [cadmium sulfate co-treated with cobaltous chloride co-treated with lead chloride] results in decreased expression of SNHG12 mRNA (PMID 18654764)
- [cadmium sulfate co-treated with cobaltous chloride co-treated with lead chloride] results in increased expression of SQLE mRNA (PMID 18654764)
- [cadmium sulfate co-treated with cobaltous chloride co-treated with lead chloride] affects the expression of SRF mRNA (PMID 18654764)
- [cadmium sulfate co-treated with cobaltous chloride co-treated with lead chloride] affects the expression of SRY mRNA (PMID 18654764)
- [cadmium sulfate co-treated with cobaltous chloride co-treated with lead chloride] results in increased expression of STK26 mRNA (PMID 18654764)
- [cadmium sulfate co-treated with cobaltous chloride co-treated with lead chloride] results in increased expression of TMEM97 mRNA (PMID 18654764)
- lead chloride promotes the reaction [lipopolysaccharide, E coli O55-B5 results in increased secretion of TNF protein] (PMID 36416909)
- [cadmium sulfate co-treated with cobaltous chloride co-treated with lead chloride] results in increased expression of TSPAN7 mRNA (PMID 18654764)
- [cadmium sulfate co-treated with cobaltous chloride co-treated with lead chloride] results in increased expression of TYMS mRNA (PMID 18654764)
- [cadmium sulfate co-treated with cobaltous chloride co-treated with lead chloride] results in increased expression of UGDH mRNA (PMID 18654764)
- [cadmium sulfate co-treated with cobaltous chloride co-treated with lead chloride] results in decreased expression of WNT4 mRNA (PMID 18654764)
- [cadmium sulfate co-treated with cobaltous chloride co-treated with lead chloride] affects the expression of YY1 mRNA (PMID 18654764)

Effects on cell and tissue processes:
- lead chloride results in decreased cellular sulfate ion homeostasis, in Erythrocytes, Cells, Cultured (PMID 22941203)
- [lead chloride results in decreased glutathione biosynthetic process] which results in decreased abundance of Glutathione, in Monocytes, Cell Line (PMID 30359721)
- lead chloride results in decreased glutathione transferase activity, in Monocytes, Cell Line (PMID 30359721)
- lead chloride results in increased negative regulation of cellular respiration, in Bronchi, Epithelial Cells, Cell Line, Transformed (PMID 33320250)
- lead chloride results in increased negative regulation of cellular respiration, in Lung, Fibroblasts, Cells, Cultured (PMID 33320250)
- lead chloride results in increased positive regulation of apoptotic process, in Kidney, Cells, Cultured (PMID 24419708)
- lead chloride results in increased positive regulation of cell death, in Erythrocytes, Cells, Cultured (PMID 22941203)
- lead chloride results in increased positive regulation of cell death, in MCF-7 Cells (PMID 25410796)
- lead chloride results in increased positive regulation of JNK cascade, in Kidney, Cells, Cultured (PMID 24419708)
- lead chloride results in decreased positive regulation of nitric oxide biosynthetic process, in MCF-7 Cells (PMID 25410796)
- Acetylcysteine inhibits the reaction [lead chloride results in increased positive regulation of reactive oxygen species biosynthetic process], in MCF-7 Cells (PMID 25410796)
- lead chloride results in increased positive regulation of reactive oxygen species biosynthetic process, in MCF-7 Cells (PMID 25410796)
- Nitric Oxide Donors inhibits the reaction [lead chloride results in increased positive regulation of reactive oxygen species biosynthetic process], in MCF-7 Cells (PMID 25410796)
- lead chloride results in increased potassium ion export across plasma membrane, in Erythrocytes, Cells, Cultured (PMID 22941203)
- [lead chloride results in increased reactive oxygen species biosynthetic process] which results in increased abundance of Reactive Oxygen Species, in Monocytes, Cell Line (PMID 30359721)
- lead chloride results in decreased regulation of membrane permeability, in Erythrocytes, Cells, Cultured (PMID 22941203)
